Virtual Cell model: Brown et al 2011 Purkinje Biochem-Electrophysiol SCA (part 5 of 8)

This is the PPR Model, a simplified model of the cerebellar Purkinje neuron that combines electrophysiology with detailed biochemistry. This model accompanies the 2010 manuscript entitled "Virtual NEURON: a Strategy For Merged Biochemical and Electrophysiological Modeling" by Sherry-Ann Brown, Ion Moraru, James Schaff, and Leslie M. Loew.

The PPR model developed in NEURON can be accessed in ModelDb (http://senselab.med.yale.edu/ModelDb/) by searching for the authors. 

Compartment mapping to manuscript description in Figure 1b:

i - soma
ii - maindendite
iii - smoothdistaldendriteshort
iv - smoothdistaldendritelong
v - spinydistaldendrite
vi - adjacentdendrite
vii - spine
viii - IO1smoooth
ix - IO1spiny
x - IO2smooth
xi - IO2spiny
xii - IO3smooth
xiii - IO3spiny
xiv - IO4smooth
xv - IO4spiny
xvi - IO5spiny
xvii - IO6spiny

225. KhhGate_m_IO2spM: (nothing) => mKhh_IO2spM [IO2spM]
   rate = (scaleGate * stim * (mKhh_infin - mKhh_IO2spM) / tau_mKhh)
   with tau_mKhh = (1.0 / (q10 * (alpha_mKhh + beta_mKhh))) molecules.um-2.s-1, mKhh_infin = (alpha_mKhh / (alpha_mKhh + beta_mKhh)) molecules.um-2, beta_mKhh = (0.125 * exp( - (0.0125 * (65.0 + Voltage_IO2spM)))), alpha_mKhh = (0.01 * ((10.0 * (abs( - (0.1 * (55.0 + Voltage_IO2spM))) < 1.0E-6) * (1.0 + (0.05 * (55.0 + Voltage_IO2spM)))) - ((abs( - (0.1 * (55.0 + Voltage_IO2spM))) > 1.0E-6) * (55.0 + Voltage_IO2spM) / ( - 1.0 + exp( - (0.1 * (55.0 + Voltage_IO2spM)))))))
   in IO2spM
226. KAGate_h_IO1spM: (nothing) => hKA_IO1spM [IO1spM]
   rate = (scaleGate * stim * (hKA_infin - hKA_IO1spM) / tau_hKA)
   with tau_hKA = (1.0 / (q10 * (alpha_hKA + beta_hKA))) molecules.um-2.s-1, hKA_infin = (alpha_hKA / (alpha_hKA + beta_hKA)) molecules.um-2, beta_hKA = (E / (F + exp(((G + Voltage_IO1spM) / H)))), H = -10 1, G = 13 1, F = 1 1, E = 1.3, alpha_hKA = (A / (B + exp(((C + Voltage_IO1spM) / D)))), D = 8 1, C = 50 1, B = 1 1, A = 0.0175
   in IO1spM
227. K23Gate_z_IO4spM: (nothing) => zK23_IO4spM [IO4spM]
   modifier: Ca_shell_IO4sp [IO4sp]
   rate = (1000.0 * stim * (zK23_infin - zK23_IO4spM) / tau_zK23)
   with zK23_infin = (1.0 / (1.0 + alpha_zK23)) molecules.um-2, alpha_zK23 = (20.0 / Ca_shell_IO4sp) 1.0E-12 m2.item-1
   in IO4spM
228. KDGate_h_spine: (nothing) => hKD_SM [SM]
   rate = (1000.0 * spineElectrophysiolon * stim * (hKD_infin - hKD_SM) / tau_hKD)
   with hKD_infin = (alpha_hKD / (alpha_hKD + beta_hKD)) molecules.um-2, tau_hKD = (1.0 / (1.6 * q10 * (alpha_hKD + beta_hKD))) molecules.um-2.s-1, beta_hKD = (E / (F + exp(((G + v_SM) / H)))), H = -8 1, G = 83 1, F = 1 1, E = 0.0055, alpha_hKD = (A / (B + exp(((C + v_SM) / D)))), D = 8 1, C = 89 1, B = 1 1, A = 0.0015
   in SM
229. CaEGate_m_IO6spM: (nothing) => mCaE_IO6spM [IO6spM]
   rate = (1000.0 * stim * (mCaE_infin - mCaE_IO6spM) / tau_mCaE)
   with mCaE_infin = (alpha_mCaE / (alpha_mCaE + beta_mCaE)) molecules.um-2, tau_mCaE = (4.0 / (q10 * (alpha_mCaE + beta_mCaE))) molecules.um-2.s-1, beta_mCaE = (E / (F + exp(((G + Voltage_IO6spM) / H)))), H = 4 1, G = 26 1, F = 1 1, E = 0.18, alpha_mCaE = (A / (B + exp(((C + Voltage_IO6spM) / D)))), D = -8 1, C = 7 1, B = 1 1, A = 2.6
   in IO6spM
230. KAGate_h_spine: (nothing) => hKA_SM [SM]
   rate = (1000.0 * spineElectrophysiolon * stim * (hKA_infin - hKA_SM) / tau_hKA)
   with tau_hKA = (1.0 / (q10 * (alpha_hKA + beta_hKA))), hKA_infin = (alpha_hKA / (alpha_hKA + beta_hKA)) molecules.um-2, beta_hKA = (E / (F + exp(((G + v_SM) / H)))), H = -10 1, G = 13 1, F = 1 1, E = 1.3, alpha_hKA = (A / (B + exp(((C + v_SM) / D)))), D = 8 1, C = 50 1, B = 1 1, A = 0.0175
   in SM
231. KMGate_m_IO4spM: (nothing) => mKM_IO4spM [IO4spM]
   rate = (1000.0 * stim * (mKM_infin - mKM_IO4spM) / tau_mKM)
   with mKM_infin = (1.0 / (1.0 + exp( - (0.1 * (35.0 + Voltage_IO4spM))))) molecules.um-2, tau_mKM = (200.0 / (3.3 * q10 * (exp((0.025 * (35.0 + Voltage_IO4spM))) + exp( - (0.05 * (35.0 + Voltage_IO4spM)))))) molecules.um-2.s-1
   in IO4spM
232. K23Gate_z_IO4smM: (nothing) => zK23_IO4smM [IO4smM]
   modifier: Ca_shell_IO4sm [IO4sm]
   rate = (1000.0 * stim * (zK23_infin - zK23_IO4smM) / tau_zK23)
   with zK23_infin = (1.0 / (1.0 + alpha_zK23)) molecules.um-2, alpha_zK23 = (20.0 / Ca_shell_IO4sm) 1.0E-12 m2.item-1
   in IO4smM
233. CaTGate_h_IO1spM: (nothing) => hCaT_IO1spM [IO1spM]
   rate = (scaleGate * stim * (hCaT_infin - hCaT_IO1spM) / tau_hCaT)
   with hCaT_infin = (alpha_hCaT / (alpha_hCaT + beta_hCaT)) molecules.um-2, tau_hCaT = (1.0 / (q10 * (alpha_hCaT + beta_hCaT))) molecules.um-2.s-1, beta_hCaT = (E / (F + exp(((G + Voltage_IO1spM) / H)))), H = -10 1, G = 50 1, F = 1 1, E = 0.19, alpha_hCaT = (A / (B + exp(((C + Voltage_IO1spM) / D)))), D = 8 1, C = 40 1, B = 1 1, A = 0.0025
   in IO1spM
234. KAGate_h_soma: (nothing) => hKA_PM [PM]
   rate = (1000.0 * stim * (hKA_infin - hKA_PM) / tau_hKA)
   with tau_hKA = (1.0 / (q10 * (alpha_hKA + beta_hKA))), hKA_infin = (alpha_hKA / (alpha_hKA + beta_hKA)) molecules.um-2, beta_hKA = (E / (F + exp(((G + v) / H)))), H = -10 1, G = 13 1, F = 1 1, E = 1.3, alpha_hKA = (A / (B + exp(((C + v) / D)))), D = 8 1, C = 50 1, B = 1 1, A = 0.0175
   in PM
235. CaP2Gate_m_soma: (nothing) => mCaP2_PM [PM]
   rate = (1000.0 * stim * (mCaP2_infin - mCaP2_PM) / tau_mCaP2)
   with mCaP2_infin = (alpha_mCaP2 / (alpha_mCaP2 + beta_mCaP2)) molecules.um-2, tau_mCaP2 = (1.0 / (q10 * (alpha_mCaP2 + beta_mCaP2))), beta_mCaP2 = (E / (F + exp(((G + v) / H)))), H = 14.5 1, G = 74 1, F = 1 1, E = 35, alpha_mCaP2 = (A / (B + exp(((C + v) / D)))), D = -12.5 1, C = -8 1, B = 1 1, A = 8.5
   in PM
236. CaEGate_h_IO1smM: (nothing) => hCaE_IO1smM [IO1smM]
   rate = (scaleGate * stim * (hCaE_infin - hCaE_IO1smM) / tau_hCaE)
   with hCaE_infin = (alpha_hCaE / (alpha_hCaE + beta_hCaE)) molecules.um-2, tau_hCaE = (10.0 / (q10 * (alpha_hCaE + beta_hCaE))) molecules.um-2.s-1, beta_hCaE = (E / (F + exp(((G + Voltage_IO1smM) / H)))), H = -10 1, G = 42 1, F = 1 1, E = 0.19, alpha_hCaE = (A / (B + exp(((C + Voltage_IO1smM) / D)))), D = 8 1, C = 32 1, B = 1 1, A = 0.0025
   in IO1smM
237. K23Gate_m_IO6spM: (nothing) => mK23_IO6spM [IO6spM]
   rate = (1000.0 * stim * (mK23_infin - mK23_IO6spM) / tau_mK23)
   with mK23_infin = (25.0 / (25.0 + beta_mK23)), tau_mK23 = (1.0 / (25.0 + beta_mK23)), beta_mK23 = (E / (F + exp(((G + Voltage_IO6spM) / H)))), H = 10 1, G = 5 1, F = 0 1, E = 0.075 1.0E-12 m2.s.item-1
   in IO6spM
238. CalciumBuffering_SpinyDendrite2: (nothing) => Ca_shell_IO3sm [IO3sm]
   rate = (bufferon * (Ca_inf - Ca_shell_IO3sm) / taur)
   in IO3sm
239. CalciumBuffering_adjacent_dendrite
   modifier: Ca_shell_adjacent_dendrite [adjacent dendrite]
   rate = (bufferon * (Ca_inf - Ca_shell_adjacent_dendrite) / taur)
   in adjacent dendrite
240. CaTGate_m_IO1smM: (nothing) => mCaT_IO1smM [IO1smM]
   rate = (scaleGate * stim * (mCaT_infin - mCaT_IO1smM) / tau_mCaT)
   with mCaT_infin = (alpha_mCaT / (alpha_mCaT + beta_mCaT)) molecules.um-2, tau_mCaT = (1.0 / (q10 * (alpha_mCaT + beta_mCaT))) molecules.um-2.s-1, alpha_mCaT = (A / (B + exp(((C + Voltage_IO1smM) / D)))), D = -8 1, C = 21 1, B = 1 1, A = 2.6, beta_mCaT = (E / (F + exp(((G + Voltage_IO1smM) / H)))), H = 4 1, G = 40 1, F = 1 1, E = 0.18
   in IO1smM
241. KAGate_h_IO2smM: (nothing) => hKA_IO2smM [IO2smM]
   rate = (scaleGate * stim * (hKA_infin - hKA_IO2smM) / tau_hKA)
   with tau_hKA = (1.0 / (q10 * (alpha_hKA + beta_hKA))) molecules.um-2.s-1, hKA_infin = (alpha_hKA / (alpha_hKA + beta_hKA)) molecules.um-2, beta_hKA = (E / (F + exp(((G + Voltage_IO2smM) / H)))), H = -10 1, G = 13 1, F = 1 1, E = 1.3, alpha_hKA = (A / (B + exp(((C + Voltage_IO2smM) / D)))), D = 8 1, C = 50 1, B = 1 1, A = 0.0175
   in IO2smM
242. D28k_high_deg_adjacent_dendrite: D28k_high_adjacent_dendrite [adjacent dendrite] => (nothing)
   modifier: D28k_high_spine [spine]
   rate = (biochemOn * ((D * (rneck ^ 2.0) * (D28k_high_adjacent_dendrite - D28k_high_spine) / lneck / (r_d ^ 2.0) / l_star) + (D * (D28k_high_adjacent_dendrite - D28k_high_F) / l_star / lc)))
   with D = 28 um2.s-1, D28k_high_F = 73.011 uM
   in adjacent dendrite
243. KAGate_h_smoothdistdenshort: (nothing) => hKA_smDshortM [smDshortM]
   rate = (1000.0 * stim * (hKA_infin - hKA_smDshortM) / tau_hKA)
   with tau_hKA = (1.0 / (q10 * (alpha_hKA + beta_hKA))), hKA_infin = (alpha_hKA / (alpha_hKA + beta_hKA)) molecules.um-2, beta_hKA = (E / (F + exp(((G + Voltage_smDshortM) / H)))), H = -10 1, G = 13 1, F = 1 1, E = 1.3, alpha_hKA = (A / (B + exp(((C + Voltage_smDshortM) / D)))), D = 8 1, C = 50 1, B = 1 1, A = 0.0175
   in smDshortM
244. CaEGate_m_spine: (nothing) => mCaE_SM [SM]
   rate = (1000.0 * spineElectrophysiolon * stim * (mCaE_infin - mCaE_SM) / tau_mCaE)
   with mCaE_infin = (alpha_mCaE / (alpha_mCaE + beta_mCaE)) molecules.um-2, tau_mCaE = (4.0 / (q10 * (alpha_mCaE + beta_mCaE))) molecules.um-2.s-1, beta_mCaE = (E / (F + exp(((G + v_SM) / H)))), H = 4 1, G = 26 1, F = 1 1, E = 0.18, alpha_mCaE = (A / (B + exp(((C + v_SM) / D)))), D = -8 1, C = 7 1, B = 1 1, A = 2.6
   in SM
245. Ca_d: Ca_spine [spine] => (nothing)
   modifier: Ca_adjacent_dendrite [adjacent dendrite] (lowers the rate)
   rate = (0.75 * spineBiochemon * D * (Ca_spine - Ca_adjacent_dendrite) * (rneck ^ 2.0) / lneck / (rspine ^ 3.0))
   with D = 223 um2.s-1
   in spine
246. IP3_degr2_adjacent_dendrite: IP3_adjacent_dendrite [adjacent dendrite] => (nothing)
   rate = (biochemOn * Kdegr * (IP3_adjacent_dendrite - IP3_adjacent_dendriteD))
   with IP3_adjacent_dendriteD = 0.16 uM, Kdegr = 0.14 s-1
   in adjacent dendrite
247. KC3Gate_z_adjden: (nothing) => zKC3_AM [AM]
   modifier: Ca_adjacent_dendrite [adjacent dendrite]
   rate = (1000.0 * stim * (zKC3_infin - zKC3_AM) / tau_zKC3)
   with zKC3_infin = (1.0 / (1.0 + alpha_zKC3)) molecules.um-2, alpha_zKC3 = (4.0 / Ca_adjacent_dendrite) 1.0E-12 m2.item-1
   in AM
248. KAGate_m_smoothdistdenlong: (nothing) => mKA_smDlongM [smDlongM]
   rate = (1000.0 * stim * (mKA_infin - mKA_smDlongM) / tau_mKA)
   with mKA_infin = (alpha_mKA / (alpha_mKA + beta_mKA)) molecules.um-2, tau_mKA = (1.0 / (q10 * (alpha_mKA + beta_mKA))), beta_mKA = (E / (F + exp(((G + Voltage_smDlongM) / H)))), H = 4 1, G = 30 1, F = 1 1, E = 0.49, alpha_mKA = (A / (B + exp(((C + Voltage_smDlongM) / D)))), D = -12 1, C = 27 1, B = 1 1, A = 1.4
   in smDlongM
249. CaP2Gate_m_IO6spM: (nothing) => mCaP2_IO6spM [IO6spM]
   rate = (1000.0 * stim * (mCaP2_infin - mCaP2_IO6spM) / tau_mCaP2)
   with mCaP2_infin = (alpha_mCaP2 / (alpha_mCaP2 + beta_mCaP2)) molecules.um-2, tau_mCaP2 = (1.0 / (q10 * (alpha_mCaP2 + beta_mCaP2))) molecules.um-2.s-1, beta_mCaP2 = (E / (F + exp(((G + Voltage_IO6spM) / H)))), H = 14.5 1, G = 74 1, F = 1 1, E = 35, alpha_mCaP2 = (A / (B + exp(((C + Voltage_IO6spM) / D)))), D = -12.5 1, C = -8 1, B = 1 1, A = 8.5
   in IO6spM
250. KhhGate_m_smoothdistdenshort: (nothing) => mKhh_smDshortM [smDshortM]
   rate = (1000.0 * stim * (mKhh_infin - mKhh_smDshortM) / tau_mKhh)
   with tau_mKhh = (1.0 / (q10 * (alpha_mKhh + beta_mKhh))) molecules.um-2.s-1, mKhh_infin = (alpha_mKhh / (alpha_mKhh + beta_mKhh)) molecules.um-2, beta_mKhh = (0.125 * exp( - (0.0125 * (65.0 + Voltage_smDshortM)))), alpha_mKhh = (0.01 * ((10.0 * (abs( - (0.1 * (55.0 + Voltage_smDshortM))) < 1.0E-6) * (1.0 + (0.05 * (55.0 + Voltage_smDshortM)))) - ((abs( - (0.1 * (55.0 + Voltage_smDshortM))) > 1.0E-6) * (55.0 + Voltage_smDshortM) / ( - 1.0 + exp( - (0.1 * (55.0 + Voltage_smDshortM)))))))
   in smDshortM
251. KhhGate_m_IO4spM: (nothing) => mKhh_IO4spM [IO4spM]
   rate = (1000.0 * stim * (mKhh_infin - mKhh_IO4spM) / tau_mKhh)
   with tau_mKhh = (1.0 / (q10 * (alpha_mKhh + beta_mKhh))) molecules.um-2.s-1, mKhh_infin = (alpha_mKhh / (alpha_mKhh + beta_mKhh)) molecules.um-2, beta_mKhh = (0.125 * exp( - (0.0125 * (65.0 + Voltage_IO4spM)))), alpha_mKhh = (0.01 * ((10.0 * (abs( - (0.1 * (55.0 + Voltage_IO4spM))) < 1.0E-6) * (1.0 + (0.05 * (55.0 + Voltage_IO4spM)))) - ((abs( - (0.1 * (55.0 + Voltage_IO4spM))) > 1.0E-6) * (55.0 + Voltage_IO4spM) / ( - 1.0 + exp( - (0.1 * (55.0 + Voltage_IO4spM)))))))
   in IO4spM
252. KC3Gate_m_spinydistden: (nothing) => mKC3_spDM [spDM]
   rate = (1000.0 * stim * (mKC3_infin - mKC3_spDM) / tau_mKC3)
   with mKC3_infin = (7.5 / (7.5 + beta_mKC3)) molecules.um-2, tau_mKC3 = (1.0 / (7.5 + beta_mKC3)) molecules.um-2.s-1, beta_mKC3 = (E / (F + exp(((G + v_spinyDM) / H)))) 1.0E-12 m2.item-1, H = 14.9 1, G = -35 1, v_spinyDM = Voltage_spDM mV, F = 0 1, E = 0.11 1.0E-12 m2.s.item-1
   in spDM
253. K23Gate_z_IO3spM: (nothing) => zK23_IO3spM [IO3spM]
   modifier: Ca_shell_IO3sp [IO3sp]
   rate = (1000.0 * stim * (zK23_infin - zK23_IO3spM) / tau_zK23)
   with zK23_infin = (1.0 / (1.0 + alpha_zK23)) molecules.um-2, alpha_zK23 = (20.0 / Ca_shell_IO3sp) 1.0E-12 m2.item-1
   in IO3spM
254. KAGate_h_IO4spM: (nothing) => hKA_IO4spM [IO4spM]
   rate = (1000.0 * stim * (hKA_infin - hKA_IO4spM) / tau_hKA)
   with tau_hKA = (1.0 / (q10 * (alpha_hKA + beta_hKA))) molecules.um-2.s-1, hKA_infin = (alpha_hKA / (alpha_hKA + beta_hKA)) molecules.um-2, beta_hKA = (E / (F + exp(((G + Voltage_IO4spM) / H)))), H = -10 1, G = 13 1, F = 1 1, E = 1.3, alpha_hKA = (A / (B + exp(((C + Voltage_IO4spM) / D)))), D = 8 1, C = 50 1, B = 1 1, A = 0.0175
   in IO4spM
255. CaEGate_m_smoothdistdenlong: (nothing) => mCaE_smDlongM [smDlongM]
   rate = (1000.0 * stim * (mCaE_infin - mCaE_smDlongM) / tau_mCaE)
   with mCaE_infin = (alpha_mCaE / (alpha_mCaE + beta_mCaE)) molecules.um-2, tau_mCaE = (4.0 / (q10 * (alpha_mCaE + beta_mCaE))) molecules.um-2.s-1, beta_mCaE = (E / (F + exp(((G + Voltage_smDlongM) / H)))), H = 4 1, G = 26 1, F = 1 1, E = 0.18, alpha_mCaE = (A / (B + exp(((C + Voltage_smDlongM) / D)))), D = -8 1, C = 7 1, B = 1 1, A = 2.6
   in smDlongM
256. reaction1: h_D_ER_AM [ER_AM] => (nothing)
   modifier: Ca_adjacent_dendrite [adjacent dendrite]
   rate = - (biochemOn * (Kinh - ((Ca_adjacent_dendrite + Kinh) * h_D_ER_AM)) * Kon)
   with Kinh = 0.2 uM, Kon = 2.7 molecules.um-2.uM-1.s-1
   in ER_AM
257. KAGate_m_soma: (nothing) => mKA_PM [PM]
   rate = (1000.0 * stim * (mKA_infin - mKA_PM) / tau_mKA)
   with mKA_infin = (alpha_mKA / (alpha_mKA + beta_mKA)) molecules.um-2, tau_mKA = (1.0 / (q10 * (alpha_mKA + beta_mKA))), beta_mKA = (E / (F + exp(((G + v) / H)))), H = 4 1, G = 30 1, F = 1 1, E = 0.49, alpha_mKA = (A / (B + exp(((C + v) / D)))), D = -12 1, C = 27 1, B = 1 1, A = 1.4
   in PM
258. CaTGate_h_IO2spM: (nothing) => hCaT_IO2spM [IO2spM]
   rate = (scaleGate * stim * (hCaT_infin - hCaT_IO2spM) / tau_hCaT)
   with hCaT_infin = (alpha_hCaT / (alpha_hCaT + beta_hCaT)) molecules.um-2, tau_hCaT = (1.0 / (q10 * (alpha_hCaT + beta_hCaT))) molecules.um-2.s-1, beta_hCaT = (E / (F + exp(((G + Voltage_IO2spM) / H)))), H = -10 1, G = 50 1, F = 1 1, E = 0.19, alpha_hCaT = (A / (B + exp(((C + Voltage_IO2spM) / D)))), D = 8 1, C = 40 1, B = 1 1, A = 0.0025
   in IO2spM
259. CaTGate_m_adjden: (nothing) => mCaT_AM [AM]
   rate = (1000.0 * stim * (mCaT_infin - mCaT_AM) / tau_mCaT)
   with mCaT_infin = (alpha_mCaT / (alpha_mCaT + beta_mCaT)) molecules.um-2, tau_mCaT = (1.0 / (q10 * (alpha_mCaT + beta_mCaT))) molecules.um-2.s-1, alpha_mCaT = (A / (B + exp(((C + v_AM) / D)))), D = -8 1, C = 21 1, B = 1 1, A = 2.6, beta_mCaT = (E / (F + exp(((G + v_AM) / H)))), H = 4 1, G = 40 1, F = 1 1, E = 0.18
   in AM
260. CaP2Gate_m_adjden: (nothing) => mCaP2_AM [AM]
   rate = (1000.0 * stim * (mCaP2_infin - mCaP2_AM) / tau_mCaP2)
   with mCaP2_infin = (alpha_mCaP2 / (alpha_mCaP2 + beta_mCaP2)) molecules.um-2, tau_mCaP2 = (1.0 / (q10 * (alpha_mCaP2 + beta_mCaP2))), beta_mCaP2 = (E / (F + exp(((G + v_AM) / H)))), H = 14.5 1, G = 74 1, F = 1 1, E = 35, alpha_mCaP2 = (A / (B + exp(((C + v_AM) / D)))), D = -12.5 1, C = -8 1, B = 1 1, A = 8.5
   in AM
261. KC3Gate_m_IO4spM: (nothing) => mKC3_IO4spM [IO4spM]
   rate = (1000.0 * stim * (mKC3_infin - mKC3_IO4spM) / tau_mKC3)
   with mKC3_infin = (7.5 / (7.5 + beta_mKC3)) molecules.um-2, tau_mKC3 = (1.0 / (7.5 + beta_mKC3)) molecules.um-2.s-1, beta_mKC3 = (E / (F + exp(((G + Voltage_IO4spM) / H)))) 1.0E-12 m2.item-1, H = 14.9 1, G = -35 1, F = 0 1, E = 0.11 1.0E-12 m2.s.item-1
   in IO4spM
262. CaTGate_h_spinydistden: (nothing) => hCaT_spDM [spDM]
   rate = (1000.0 * stim * (hCaT_infin - hCaT_spDM) / tau_hCaT)
   with hCaT_infin = (alpha_hCaT / (alpha_hCaT + beta_hCaT)) molecules.um-2, tau_hCaT = (1.0 / (q10 * (alpha_hCaT + beta_hCaT))) molecules.um-2.s-1, beta_hCaT = (E / (F + exp(((G + v_spinyDM) / H)))), H = -10 1, G = 50 1, F = 1 1, E = 0.19, alpha_hCaT = (A / (B + exp(((C + v_spinyDM) / D)))), v_spinyDM = Voltage_spDM mV, D = 8 1, C = 40 1, B = 1 1, A = 0.0025
   in spDM
263. CaEGate_h_IO2spM: (nothing) => hCaE_IO2spM [IO2spM]
   rate = (scaleGate * stim * (hCaE_infin - hCaE_IO2spM) / tau_hCaE)
   with hCaE_infin = (alpha_hCaE / (alpha_hCaE + beta_hCaE)) molecules.um-2, tau_hCaE = (10.0 / (q10 * (alpha_hCaE + beta_hCaE))) molecules.um-2.s-1, beta_hCaE = (E / (F + exp(((G + Voltage_IO2spM) / H)))), H = -10 1, G = 42 1, F = 1 1, E = 0.19, alpha_hCaE = (A / (B + exp(((C + Voltage_IO2spM) / D)))), D = 8 1, C = 32 1, B = 1 1, A = 0.0025
   in IO2spM
264. K23Gate_z_IO2spM: (nothing) => zK23_IO2spM [IO2spM]
   modifier: Ca_shell_IO2sp [IO2sp]
   rate = (scaleGate * stim * (zK23_infin - zK23_IO2spM) / tau_zK23)
   with zK23_infin = (1.0 / (1.0 + alpha_zK23)) molecules.um-2, alpha_zK23 = (20.0 / Ca_shell_IO2sp) 1.0E-12 m2.item-1
   in IO2spM
265. K23Gate_m_IO4spM: (nothing) => mK23_IO4spM [IO4spM]
   rate = (1000.0 * stim * (mK23_infin - mK23_IO4spM) / tau_mK23)
   with mK23_infin = (25.0 / (25.0 + beta_mK23)), tau_mK23 = (1.0 / (25.0 + beta_mK23)), beta_mK23 = (E / (F + exp(((G + Voltage_IO4spM) / H)))), H = 10 1, G = 5 1, F = 0 1, E = 0.075 1.0E-12 m2.s.item-1
   in IO4spM
266. KMGate_m_IO2spM: (nothing) => mKM_IO2spM [IO2spM]
   rate = (scaleGate * stim * (mKM_infin - mKM_IO2spM) / tau_mKM)
   with mKM_infin = (1.0 / (1.0 + exp( - (0.1 * (35.0 + Voltage_IO2spM))))) molecules.um-2, tau_mKM = (200.0 / (3.3 * q10 * (exp((0.025 * (35.0 + Voltage_IO2spM))) + exp( - (0.05 * (35.0 + Voltage_IO2spM)))))) molecules.um-2.s-1
   in IO2spM
267. CaTGate_m_IO4smM: (nothing) => mCaT_IO4smM [IO4smM]
   rate = (1000.0 * stim * (mCaT_infin - mCaT_IO4smM) / tau_mCaT)
   with mCaT_infin = (alpha_mCaT / (alpha_mCaT + beta_mCaT)) molecules.um-2, tau_mCaT = (1.0 / (q10 * (alpha_mCaT + beta_mCaT))) molecules.um-2.s-1, alpha_mCaT = (A / (B + exp(((C + Voltage_IO4smM) / D)))), D = -8 1, C = 21 1, B = 1 1, A = 2.6, beta_mCaT = (E / (F + exp(((G + Voltage_IO4smM) / H)))), H = 4 1, G = 40 1, F = 1 1, E = 0.18
   in IO4smM
268. CaTGate_h_IO3smM: (nothing) => hCaT_IO3smM [IO3smM]
   rate = (1000.0 * stim * (hCaT_infin - hCaT_IO3smM) / tau_hCaT)
   with hCaT_infin = (alpha_hCaT / (alpha_hCaT + beta_hCaT)) molecules.um-2, tau_hCaT = (1.0 / (q10 * (alpha_hCaT + beta_hCaT))) molecules.um-2.s-1, beta_hCaT = (E / (F + exp(((G + Voltage_IO3smM) / H)))), H = -10 1, G = 50 1, F = 1 1, E = 0.19, alpha_hCaT = (A / (B + exp(((C + Voltage_IO3smM) / D)))), D = 8 1, C = 40 1, B = 1 1, A = 0.0025
   in IO3smM
269. CalciumBuffering_main_dendrite: (nothing) => Ca_shell_main_dendrite [main dendrite]
   rate = (bufferon * (Ca_inf - Ca_shell_main_dendrite) / taur)
   in main dendrite
270. KDGate_m_IO1smM: (nothing) => mKD_IO1smM [IO1smM]
   rate = (scaleGate * stim * (mKD_infin - mKD_IO1smM) / tau_mKD)
   with mKD_infin = (alpha_mKD / (alpha_mKD + beta_mKD)) molecules.um-2, tau_mKD = (10.0 / (q10 * (alpha_mKD + beta_mKD))) molecules.um-2.s-1, beta_mKD = (E / (F + exp(((G + Voltage_IO1smM) / H)))), H = 14.5 1, G = 99 1, F = 1 1, E = 35, alpha_mKD = (A / (B + exp(((C + Voltage_IO1smM) / D)))), D = -12.5 1, C = 17 1, B = 1 1, A = 8.5
   in IO1smM
271. KDGate_h_IO4smM: (nothing) => hKD_IO4smM [IO4smM]
   rate = (1000.0 * stim * (hKD_infin - hKD_IO4smM) / tau_hKD)
   with hKD_infin = (alpha_hKD / (alpha_hKD + beta_hKD)) molecules.um-2, tau_hKD = (1.0 / (1.6 * q10 * (alpha_hKD + beta_hKD))) molecules.um-2.s-1, beta_hKD = (E / (F + exp(((G + Voltage_IO4smM) / H)))), H = -8 1, G = 83 1, F = 1 1, E = 0.0055, alpha_hKD = (A / (B + exp(((C + Voltage_IO4smM) / D)))), D = 8 1, C = 89 1, B = 1 1, A = 0.0015
   in IO4smM
272. KhhGate_m_IO4smM: (nothing) => mKhh_IO4smM [IO4smM]
   rate = (1000.0 * stim * (mKhh_infin - mKhh_IO4smM) / tau_mKhh)
   with tau_mKhh = (1.0 / (q10 * (alpha_mKhh + beta_mKhh))) molecules.um-2.s-1, mKhh_infin = (alpha_mKhh / (alpha_mKhh + beta_mKhh)) molecules.um-2, beta_mKhh = (0.125 * exp( - (0.0125 * (65.0 + Voltage_IO4smM)))), alpha_mKhh = (0.01 * ((10.0 * (abs( - (0.1 * (55.0 + Voltage_IO4smM))) < 1.0E-6) * (1.0 + (0.05 * (55.0 + Voltage_IO4smM)))) - ((abs( - (0.1 * (55.0 + Voltage_IO4smM))) > 1.0E-6) * (55.0 + Voltage_IO4smM) / ( - 1.0 + exp( - (0.1 * (55.0 + Voltage_IO4smM)))))))
   in IO4smM
273. NaFGate_m_soma: (nothing) => mNaF_PM [PM]
   rate = (1000.0 * stim * (mNaF_infin - mNaF_PM) / tau_mNaF)
   with mNaF_infin = (alpha_mNaF / (alpha_mNaF + beta_mNaF)) molecules.um-2, tau_mNaF = (1.0 / (q10 * (alpha_mNaF + beta_mNaF))), beta_mNaF = (E / (F + exp(((G + v) / H)))), H = 20 1, G = 65 1, F = 0 1, E = 7, alpha_mNaF = (A / (B + exp(((C + v) / D)))), D = -10 1, C = 5 1, B = 0 1, A = 35
   in PM
274. CaTGate_m_smoothdistdenlong: (nothing) => mCaT_smDlongM [smDlongM]
   rate = (1000.0 * stim * (mCaT_infin - mCaT_smDlongM) / tau_mCaT)
   with mCaT_infin = (alpha_mCaT / (alpha_mCaT + beta_mCaT)) molecules.um-2, tau_mCaT = (1.0 / (q10 * (alpha_mCaT + beta_mCaT))) molecules.um-2.s-1, alpha_mCaT = (A / (B + exp(((C + Voltage_smDlongM) / D)))), D = -8 1, C = 21 1, B = 1 1, A = 2.6, beta_mCaT = (E / (F + exp(((G + Voltage_smDlongM) / H)))), H = 4 1, G = 40 1, F = 1 1, E = 0.18
   in smDlongM
275. KC3Gate_m_IO1spM: (nothing) => mKC3_IO1spM [IO1spM]
   rate = (scaleGate * stim * (mKC3_infin - mKC3_IO1spM) / tau_mKC3)
   with mKC3_infin = (7.5 / (7.5 + beta_mKC3)) molecules.um-2, tau_mKC3 = (1.0 / (7.5 + beta_mKC3)) molecules.um-2.s-1, beta_mKC3 = (E / (F + exp(((G + Voltage_IO1spM) / H)))) 1.0E-12 m2.item-1, H = 14.9 1, G = -35 1, F = 0 1, E = 0.11 1.0E-12 m2.s.item-1
   in IO1spM
276. KC3Gate_z_spine: (nothing) => zKC3_SM [SM]
   modifier: Ca_spine [spine]
   rate = (1000.0 * spineElectrophysiolon * stim * (zKC3_infin - zKC3_SM) / tau_zKC3)
   with zKC3_infin = (1.0 / (1.0 + alpha_zKC3)) molecules.um-2, alpha_zKC3 = (4.0 / Ca_spine) 1.0E-12 m2.item-1
   in SM
277. K23Gate_m_adjden: (nothing) => mK23_AM [AM]
   rate = (1000.0 * stim * (mK23_infin - mK23_AM) / tau_mK23)
   with mK23_infin = (25.0 / (25.0 + beta_mK23)), tau_mK23 = (1.0 / (25.0 + beta_mK23)), beta_mK23 = (E / (F + exp(((G + v_AM) / H)))), H = 10 1, G = 5 1, F = 0 1, E = 0.075 m2.s.item-1
   in AM
278. KAGate_h_IO6spM: (nothing) => hKA_IO6spM [IO6spM]
   rate = (1000.0 * stim * (hKA_infin - hKA_IO6spM) / tau_hKA)
   with tau_hKA = (1.0 / (q10 * (alpha_hKA + beta_hKA))) molecules.um-2.s-1, hKA_infin = (alpha_hKA / (alpha_hKA + beta_hKA)) molecules.um-2, beta_hKA = (E / (F + exp(((G + Voltage_IO6spM) / H)))), H = -10 1, G = 13 1, F = 1 1, E = 1.3, alpha_hKA = (A / (B + exp(((C + Voltage_IO6spM) / D)))), D = 8 1, C = 50 1, B = 1 1, A = 0.0175
   in IO6spM
279. CalciumBuffering_UC1b1sm: (nothing) => Ca_shell_IO4sp [IO4sp]
   rate = (bufferon * (Ca_inf - Ca_shell_IO4sp) / taur)
   in IO4sp
280. PA_d: PA_spine [spine] => (nothing)
   modifier: PA_adjacent_dendrite [adjacent dendrite]
   rate = (0.75 * spineBiochemon * D * (PA_spine - PA_adjacent_dendrite) * (rneck ^ 2.0) / lneck / (rspine ^ 3.0))
   with D = 43 um2.s-1
   in spine
281. KMGate_m_maindend: (nothing) => mKM_MM [MM]
   rate = (1000.0 * stim * (mKM_infin - mKM_MM) / tau_mKM)
   with mKM_infin = (1.0 / (1.0 + exp( - (0.1 * (35.0 + v_MM))))) molecules.um-2, tau_mKM = (200.0 / (3.3 * q10 * (exp((0.025 * (35.0 + v_MM))) + exp( - (0.05 * (35.0 + v_MM)))))) molecules.um-2.s-1
   in MM
282. CaEGate_m_smoothdistdenshort: (nothing) => mCaE_smDshortM [smDshortM]
   rate = (1000.0 * stim * (mCaE_infin - mCaE_smDshortM) / tau_mCaE)
   with mCaE_infin = (alpha_mCaE / (alpha_mCaE + beta_mCaE)) molecules.um-2, tau_mCaE = (4.0 / (q10 * (alpha_mCaE + beta_mCaE))) molecules.um-2.s-1, beta_mCaE = (E / (F + exp(((G + Voltage_smDshortM) / H)))), H = 4 1, G = 26 1, F = 1 1, E = 0.18, alpha_mCaE = (A / (B + exp(((C + Voltage_smDshortM) / D)))), D = -8 1, C = 7 1, B = 1 1, A = 2.6
   in smDshortM
283. CalciumBuffering_UC1b2sm: (nothing) => Ca_shell_IO5sp [IO5sp]
   rate = (bufferon * (Ca_inf - Ca_shell_IO5sp) / taur)
   in IO5sp
284. K23Gate_z_IO5spM: (nothing) => zK23_IO5spM [IO5spM]
   modifier: Ca_shell_IO5sp [IO5sp]
   rate = (1000.0 * stim * (zK23_infin - zK23_IO5spM) / tau_zK23)
   with zK23_infin = (1.0 / (1.0 + alpha_zK23)) molecules.um-2, alpha_zK23 = (20.0 / Ca_shell_IO5sp) 1.0E-12 m2.item-1
   in IO5spM
285. CaTGate_m_IO4spM: (nothing) => mCaT_IO4spM [IO4spM]
   rate = (1000.0 * stim * (mCaT_infin - mCaT_IO4spM) / tau_mCaT)
   with mCaT_infin = (alpha_mCaT / (alpha_mCaT + beta_mCaT)) molecules.um-2, tau_mCaT = (1.0 / (q10 * (alpha_mCaT + beta_mCaT))) molecules.um-2.s-1, alpha_mCaT = (A / (B + exp(((C + Voltage_IO4spM) / D)))), D = -8 1, C = 21 1, B = 1 1, A = 2.6, beta_mCaT = (E / (F + exp(((G + Voltage_IO4spM) / H)))), H = 4 1, G = 40 1, F = 1 1, E = 0.18
   in IO4spM
286. CalciumBuffering_SpinyDendrite0: (nothing) => Ca_shell_IO2sm [IO2sm]
   rate = (bufferon * (Ca_inf - Ca_shell_IO2sm) / taur)
   in IO2sm
287. KAGate_m_smoothdistdenshort: (nothing) => mKA_smDshortM [smDshortM]
   rate = (1000.0 * stim * (mKA_infin - mKA_smDshortM) / tau_mKA)
   with mKA_infin = (alpha_mKA / (alpha_mKA + beta_mKA)) molecules.um-2, tau_mKA = (1.0 / (q10 * (alpha_mKA + beta_mKA))), beta_mKA = (E / (F + exp(((G + Voltage_smDshortM) / H)))), H = 4 1, G = 30 1, F = 1 1, E = 0.49, alpha_mKA = (A / (B + exp(((C + Voltage_smDshortM) / D)))), D = -12 1, C = 27 1, B = 1 1, A = 1.4
   in smDshortM
288. D28k_high_d: D28k_high_spine [spine] => (nothing)
   modifier: D28k_high_adjacent_dendrite [adjacent dendrite]
   rate = (0.75 * spineBiochemon * D * (D28k_high_spine - D28k_high_adjacent_dendrite) * (rneck ^ 2.0) / lneck / (rspine ^ 3.0))
   with D = 28 um2.s-1
   in spine
289. CaTGate_m_IO6spM: (nothing) => mCaT_IO6spM [IO6spM]
   rate = (1000.0 * stim * (mCaT_infin - mCaT_IO6spM) / tau_mCaT)
   with mCaT_infin = (alpha_mCaT / (alpha_mCaT + beta_mCaT)) molecules.um-2, tau_mCaT = (1.0 / (q10 * (alpha_mCaT + beta_mCaT))) molecules.um-2.s-1, alpha_mCaT = (A / (B + exp(((C + Voltage_IO6spM) / D)))), D = -8 1, C = 21 1, B = 1 1, A = 2.6, beta_mCaT = (E / (F + exp(((G + Voltage_IO6spM) / H)))), H = 4 1, G = 40 1, F = 1 1, E = 0.18
   in IO6spM
290. KAGate_m_IO2spM: (nothing) => mKA_IO2spM [IO2spM]
   rate = (scaleGate * stim * (mKA_infin - mKA_IO2spM) / tau_mKA)
   with mKA_infin = (alpha_mKA / (alpha_mKA + beta_mKA)) molecules.um-2, tau_mKA = (1.0 / (q10 * (alpha_mKA + beta_mKA))) molecules.um-2.s-1, beta_mKA = (E / (F + exp(((G + Voltage_IO2spM) / H)))), H = 4 1, G = 30 1, F = 1 1, E = 0.49, alpha_mKA = (A / (B + exp(((C + Voltage_IO2spM) / D)))), D = -12 1, C = 27 1, B = 1 1, A = 1.4
   in IO2spM
291. CaEGate_m_IO5spM: (nothing) => mCaE_IO5spM [IO5spM]
   rate = (1000.0 * stim * (mCaE_infin - mCaE_IO5spM) / tau_mCaE)
   with mCaE_infin = (alpha_mCaE / (alpha_mCaE + beta_mCaE)) molecules.um-2, tau_mCaE = (4.0 / (q10 * (alpha_mCaE + beta_mCaE))) molecules.um-2.s-1, beta_mCaE = (E / (F + exp(((G + Voltage_IO5spM) / H)))), H = 4 1, G = 26 1, F = 1 1, E = 0.18, alpha_mCaE = (A / (B + exp(((C + Voltage_IO5spM) / D)))), D = -8 1, C = 7 1, B = 1 1, A = 2.6
   in IO5spM
292. CaP2Gate_m_IO4spM: (nothing) => mCaP2_IO4spM [IO4spM]
   rate = (1000.0 * stim * (mCaP2_infin - mCaP2_IO4spM) / tau_mCaP2)
   with mCaP2_infin = (alpha_mCaP2 / (alpha_mCaP2 + beta_mCaP2)) molecules.um-2, tau_mCaP2 = (1.0 / (q10 * (alpha_mCaP2 + beta_mCaP2))) molecules.um-2.s-1, beta_mCaP2 = (E / (F + exp(((G + Voltage_IO4spM) / H)))), H = 14.5 1, G = 74 1, F = 1 1, E = 35, alpha_mCaP2 = (A / (B + exp(((C + Voltage_IO4spM) / D)))), D = -12.5 1, C = -8 1, B = 1 1, A = 8.5
   in IO4spM